HNRNPD (heterogeneous nuclear ribonucleoprotein D (AU-rich element RNA binding protein 1, 37kDa))
Signalling relations curated in SPIKE. Organism: Homo sapiens.

Member of: capped, methylated pre-mRNP:CBC complex (complex); Spliceosomal E Complex (complex); Spliceosomal active C complex with lariat containi (complex)
Upstream: ATR regulates (effect not stated) HNRNPD by phosphorylation. QIN [Mu 2007, PMID 17478428]
Downstream: HNRNPD inhibits (-) GADD45A by mrna stability [Reinhardt 2011, PMID 21173571]
Interacts with: IGF2BP2 (Y2H) [PMID 17145710]; YBX1 (Y2H) [PMID 17145710]; LSM5 (Y2H) [PMID 17145710]; SFN (Y2H) [PMID 16902409, 17145710]; SYNCRIP (Y2H) [PMID 17145710]; ACTB (Y2H) [PMID 17145710]; UBE2I (Y2H) [PMID 12674497, 17145710]; YWHAZ (Y2H) [PMID 17145710]; YWHAG (Y2H) [PMID 17145710]; YWHAH (Y2H) [PMID 16902409, 17145710]; H2AX (IP) [PMID 20000738]; EXOSC4 (Y2H) [PMID 17145710]; C1QBP (IP) [PMID 16713569]; PABPC1 [PMID 16902409]; LDHAL6B [PMID 12107167]